One subsystem of Casini2022 - genome scale metabolic model (iMTD22IC) of Methanothermobacter thermautotrophicus Delta H (BioModels MODEL2211290001), a genome-scale metabolic model of Methanothermobacter thermautotrophicus str. Delta H: 1 reaction and 1 gene.

1. Sod: Superoxide dismutase, EC 1.15.1.1
   2 Intracellular proton, H+_c + 2 Superoxide, O2- → Hydrogen peroxide, Oxydol + Oxygen  (cytosol)
   Genes: ISG35_00710
   KEGG R00275

Subsystem: Oxidative stress response; Small molecular reactions